HTR1B (5-hydroxytryptamine (serotonin) receptor 1B)
Signalling relations curated in SPIKE. Organism: Homo sapiens.

- Member of: Rhodopsin-alpha (family)
- Upstream: MIR96 inhibits (-) HTR1B. activity assay [Jensen 2009, PMID 18283276]
- Interacts with: NME2 (Y2H) [PMID 17145710, 17353931]; GSTK1 (Y2H) [PMID 17145710, 17353931]